Pathway: pentose phosphate pathway
Organism: Phenylobacterium zucineum (strain HLK1)

Class: Carbohydrate degradation

Sub-pathway: D-glyceraldehyde 3-phosphate and beta-D-fructose 6-phosphate from D-ribose 5-phosphate and D-xylulose 5-phosphate (non-oxidative stage)
Step 2 of 3: Transaldolase, gene tal (PHZ_c3333), UniProt B4RB97, EC 2.2.1.2
  D-sedoheptulose 7-phosphate + D-glyceraldehyde 3-phosphate = D-erythrose 4-phosphate + beta-D-fructose 6-phosphate [RHEA:17053]
  Location: Cytoplasm
  Function: Transaldolase involved in the non-oxidative phase in the pentose phosphate pathway. Catalyzes the reversible conversion of sedoheptulose-7-phosphate and D-glyceraldehyde 3-phosphate into erythrose-4-phosphate and beta-D-fructose 6-phosphate. Transaldolase is important for the balance of metabolites in the pentose-phosphate pathway.
  Evidence for the pathway: by sequence model
